A pathway in Arabidopsis thaliana.

How the pathway is wired (the order is not curated; it follows the arrows of the diagram):
1. Auxin -> MAX4 (CCD8) (inhibited by Cytokinin)
2. MAX4 (CCD8) -> Strigolactone
3. Strigolactone -> BRC1
4. Auxin -> MP
5. MP -| ARR7
6. ARR15 -| Cytokinin
7. ARR15 -| WUS
8. Cytokinin -> ARR5
9. Cytokinin -> ARR7
10. Cytokinin -| CLV1
11. Cytokinin -> WUS
12. ARR5 -| Cytokinin
13. WUS -| ARR7
14. WUS -> CLV3
15. CLV3 is linked to CLV2
16. CLV3 is linked to CLV1
17. CLV3 -| WUS (with CLV1)
18. CLV2 is linked to CLV1
19. isopentenyltransferase (IPT) -> Cytokinin
20. Cytokinin -| BRC1
21. AHKs -> Histidine Phosphotransmitter (HP) (AHP3, AHP2, AHP4, AHP5, AHP1, AHP-Like (AT4G04402))
22. Histidine Phosphotransmitter (HP) (AHP3, AHP2, AHP4, AHP5, AHP1, AHP-Like (AT4G04402)) -> (ARR10, ARR1, ARR12) (inhibited by AHP6)
23. (ARR10, ARR1, ARR12) -| Cytokinin
24. Cytokinin -> AHKs (AHK2, AHK1, AHK3, AHK4 (WOL), AHK5)
25. Cytokinin -> (PIN1 (PIN4), PIN7 (PIN3)) (PMID 24768050)
26. (PIN1 (PIN4), PIN7 (PIN3)) -| Auxin
27. Auxin -> AHP6
28. Cytokinin -> AHK4 (WOL)
29. AHK4 (WOL) -> (ARR1, ARR12)
30. ABA -> ABI4 (PMID 21097710)
31. ABI4 -| (PIN6, PIN1 (PIN4)) (PMID 21097710)
32. ARR12 -> SHY2
33. SHY2 -| IPT5
34. SHY2 -| PIN1 (PIN4)
35. IPT5 -> Cytokinin
36. Cytokinin -> AHK3
37. AHK3 -> ARR1
38. ARR12 -| (PIN6, PIN1 (PIN4))
39. (PIN3 (PIN7), PIN1 (PIN4), PIN7 (PIN3)) -| Auxin
40. Auxin -| SHY2

Also drawn, without a connecting line: IPT1; IPT6; IPT2; IPT7; IPT3; IPT8; IPT4; IPT9; IPT5

Members (40): IPT1, CCD8, SHY2, BRC1, HK3, HP6, RR1, RR10, RR12, IPT2, IPT3, IPT4, IPT5, IPT9, IPT8, IPT7, IPT6, PIN7, PIN4, PIN3, PIN6, WOL, HK2, HK1, HK5, AHP3, AHP2, AHP4, AHP5, AHP1, AT4G04402, MP, ARR15, ARR7, CLV3, WUS, RR5, CLV1, CLV2, ABI4

Compounds: Strigolactone, Auxin, Cytokinin, ABA

Pathway name: Cytokinin-auxin interactions in plant development
Organism: Arabidopsis thaliana. WikiPathways WP2945.
Classified as: hormone signaling pathway

The plant growth hormones auxin and cytokinin along with strigolactones play an active role in plant development. The pathway diagram shows interaction of growth hormone mediated regulation of gene activities and role in various plant part development. 

In the root apical meristem development section the paralogs of A. thaliana AHKs and AHPs were listed as family group members and not as members of the complex.

Diagram labels: Shoot apical meristem (SAM); Shoot branching; Root apical meristem; Plasma membrane; Auxin export; Root transition zone; Lateral root initiation
Notes on components:
- IPT1: isopentenyltransferase 1
- MAX4 (CCD8): MORE AXILLARY BRANCHING 4
- SHY2: SHORT HYPOCOTYL 2, IAA3, AUX/IAA transcriptional regulator family protein
- AHK3: Histidine Kinase 3
- AHP6: histidine phosphotransfer protein 6
- ARR1: Type-B Arabidopsis (Arabidopsis thaliana) response regulator 1
- ARR10: Type-B Arabidopsis (Arabidopsis thaliana) response regulator 10
- ARR12: Type-B Arabidopsis (Arabidopsis thaliana) response regulator 12
- IPT2: isopentenyltransferase 2
- IPT3: isopentenyltransferase 3
- IPT4: isopentenyltransferase 4
- IPT5: isopentenyltransferase 5
- IPT9: isopentenyltransferase 9
- IPT8: isopentenyltransferase 8
- IPT7: isopentenyltransferase 7
- IPT6: isopentenyltransferase 6
- PIN3 (PIN7): Auxin efflux carrier family protein
- PIN1 (PIN4): Auxin efflux carrier family protein
- PIN7 (PIN3): Auxin efflux carrier family protein
- PIN6: Auxin efflux carrier family protein
- AHK4 (WOL): Histidine Kinase 4
- AHK2: Histidine Kinase 2
- AHK1: Histidine Kinase 1
- AHK5: Histidine Kinase 5
- AHP3: histidine phosphotransfer protein 3
- AHP2: histidine phosphotransfer protein 2
- AHP4: histidine phosphotransfer protein 4
- AHP5: histidine phosphotransfer protein 5
- AHP1: histidine phosphotransfer protein 1
- AHP-Like (AT4G04402): histidine phosphotransfer protein like
- ARR15: Type-A Arabidopsis (Arabidopsis thaliana) response regulator 15
- ARR7: Type-A Arabidopsis (Arabidopsis thaliana) response regulator 7
- WUS: WUSCHEL, WUSCHEL1, WUS1
- ARR5: Type-A Arabidopsis (Arabidopsis thaliana) response regulator 5
- ABI4: ABSCISIC ACID INSENSITIVE PROTEIN 4
- ABA: Abscisic acid
Literature for components:
- AHK3: PMID 21841169
- PIN1 (PIN4): PMID 24768050
- AHK4 (WOL): PMID 21841169
- AHK1: PMID 18077346, 18441212, 15627710, 11717470, 10488240
- ARR7: PMID 17061125
- ARR5: PMID 19717465
- ABI4: PMID 21097710
References:
- El-Showk S et al. (2013) Crossing paths: cytokinin signalling and crosstalk. Development. PMID 23482484
- Marhavý P et al. (2014) Cytokinin controls polarity of PIN1-dependent auxin transport during lateral root organogenesis. Curr Biol. PMID 24768050
- Caesar K et al. (2011) Evidence for the localization of the Arabidopsis cytokinin receptors AHK3 and AHK4 in the endoplasmic reticulum. J Exp Bot. PMID 21841169
- Tran LS et al. (2007) Functional analysis of AHK1/ATHK1 and cytokinin receptor histidine kinases in response to abscisic acid, drought, and salt stress in Arabidopsis. Proc Natl Acad Sci U S A. PMID 18077346
- Wohlbach DJ et al. (2008) Analysis of the Arabidopsis histidine kinase ATHK1 reveals a connection between vegetative osmotic stress sensing and seed maturation. Plant Cell. PMID 18441212
- Hao GP et al. (2004) [ATHK1 gene regulates signal transduction of osmotic stress in Arabidopsis thaliana]. Zhi Wu Sheng Li Yu Fen Zi Sheng Wu Xue Xue Bao. PMID 15627710
- Urao T et al. (2001) Plant histidine kinases: an emerging picture of two-component signal transduction in hormone and environmental responses. Sci STKE. PMID 11717470
- Urao T et al. (1999) A transmembrane hybrid-type histidine kinase in Arabidopsis functions as an osmosensor. Plant Cell. PMID 10488240
- Lee DJ et al. (2007) Genome-wide expression profiling of ARABIDOPSIS RESPONSE REGULATOR 7(ARR7) overexpression in cytokinin response. Mol Genet Genomics. PMID 17061125
- Gordon SP et al. (2009) Multiple feedback loops through cytokinin signaling control stem cell number within the Arabidopsis shoot meristem. Proc Natl Acad Sci U S A. PMID 19717465
- Shkolnik-Inbar D et al. (2010) ABI4 mediates abscisic acid and cytokinin inhibition of lateral root formation by reducing polar auxin transport in Arabidopsis. Plant Cell. PMID 21097710